# Tetracaine
KEGG drug group DG00296

## Class
Neuropsychiatric agent
DG02030  Anesthetics
DG01675  Local anesthetic
DG01674  Esterified local anesthetic

## Members
D00551  Tetracaine (USP/INN)
D00741  Tetracaine hydrochloride (JP18/USP)  <US>

## Comment
ATC code: C05AD02 D04AB06 N01BA03 S01HA03
